Reaction: (5Z,8Z,11Z,14Z)-eicosatetraenoate + H(+) + O2 + NADPH = (18R)-hydroxy-(5Z,8Z,11Z,14Z)-eicosatetraenoate + NADP(+) + H2O
Mass and charge balanced.
Compounds:
- (5Z,8Z,11Z,14Z)-eicosatetraenoate (MNXM1107770; chebi:32395), C20H31O2, charge -1, SMILES CCCCC/C=C\C/C=C\C/C=C\C/C=C\CCCC(=O)[O-]
- H(+) (MNXM1; mnx:PROTON), H, charge 1, SMILES [H+]
- O2 (MNXM735438; chebi:15379), O2, charge 0, SMILES O=O
- NADPH (MNXM738702; chebi:57783), C21H26N7O17P3, charge -4, SMILES NC(=O)C1=CN([C@@H]2O[C@H](COP(=O)([O-])OP(=O)([O-])OC[C@H]3O[C@@H](N4C=NC5=C4N=CN=C5N)[C@H](OP(=O)([O-])[O-])[C@@H]3O)[C@@H](O)[C@H]2O)C=CC1
- (18R)-hydroxy-(5Z,8Z,11Z,14Z)-eicosatetraenoate (MNXM14054; chebi:90790), C20H31O3, charge -1, SMILES CC[C@@H](O)CC/C=C\C/C=C\C/C=C\C/C=C\CCCC(=O)[O-]
- NADP(+) (MNXM5; chebi:58349), C21H25N7O17P3, charge -3, SMILES NC(=O)C1=CC=C[N+]([C@@H]2O[C@H](COP(=O)([O-])OP(=O)([O-])OC[C@H]3O[C@@H](N4C=NC5=C4N=CN=C5N)[C@H](OP(=O)([O-])[O-])[C@@H]3O)[C@@H](O)[C@H]2O)=C1
- H2O (WATER; mnx:WATER), H2O, charge 0, SMILES [H]O[H]

The same reaction in each source database:
- BiGG: H2O H2O + Nicotinamide adenine dinucleotide phosphate + 18 hydroxy arachidonic acid = H+ + Nicotinamide adenine dinucleotide phosphate - reduced + O2 O2 + Arachidonic acid
- VMH: O2 + h + Nicotinamide adenine dinucleotide phosphate - reduced + arachidonate => Water + Nicotinamide adenine dinucleotide phosphate + 18-Hydroxy-5Z,8Z,11Z,14Z-Eicosatetraenoic Acid
- VMH: O2 + arachidonate + h + Nicotinamide adenine dinucleotide phosphate - reduced => Water + Nicotinamide adenine dinucleotide phosphate + 18 hydroxy arachidonic acid

Names: Cytochrome p450 4F8

Source identifiers: BiGG P4504F81r, VMH HMR_0939, VMH P4504F81r
MetaNetX MNXR102293
